Organism: Mus musculus

Ligands in cell-cell communication lists:
1. Apob (Apolipoprotein B-100): listed by Baccin 2020, Cain 2020, CellTalkDB, LIANA mouse consensus, OmniPath ligrecextra, Skelly 2018; secreted ligand; curators' verdict: not expressed; PMID 18644789, 7615497, 29178324
2. Apoe (Apolipoprotein E): listed by ConnectomeDB2025, LIANA mouse consensus, OmniPath ligrecextra; inferred from the human pair; PMID 29178324, 7509190, 7615497
3. Dsc2 (Desmocollin-2): listed by NicheNet v1; predicted
4. Dsg2 (Desmoglein-2): listed by NicheNet v1; predicted
5. Jag2 (Protein jagged-2): listed by NicheNet v1; predicted
6. Nrg1 (Pro-neuregulin-1, membrane-bound isoform): listed by NicheNet v1; predicted
7. Pcdh7: listed by NicheNet v1; predicted
8. Rabep1 (Rab GTPase-binding effector protein 1): listed by Yuzwa 2016

Receptor: Lsr
Protein name: Lipolysis-stimulated lipoprotein receptor